Left side:
- N(6)-[(2S,3R)-2-amino-8-carboxyoctan-3-yl]-L-lysyl-[protein]: GENERIC:16405; reactive part N(6)-[(2S,3R)-2-amino-8-carboxyoctan-3-yl]-L-lysine residue (CHEBI:149472)
- CO2 [carbon dioxide]: CHEBI:16526; formula CO2, charge 0; SMILES O=C=O
- NAD(+) [NAD(1−)]: CHEBI:57540; formula C21H26N7O14P2, charge -1; SMILES NC(=O)c1ccc[n+]([C@@H]2O[C@H](COP(=O)([O-])OP(=O)([O-])OC[C@H]3O[C@@H](n4cnc5c(N)ncnc54)[C@H](O)[C@@H]3O)[C@@H](O)[C@H]2O)c1
- H2O [water]: CHEBI:15377; formula H2O, charge 0; SMILES O
Right side:
- (7R,8S)-8-amino-7-(carboxyamino)nonanoate [(7R,8S)-8-ammonio-7-(carboxylatoamino)nonanoate]: CHEBI:149470; formula C10H19N2O4, charge -1; SMILES C[C@H]([NH3+])[C@@H](CCCCCC(=O)[O-])NC(=O)[O-]
- (S)-2-amino-6-oxohexanoyl-[protein]: GENERIC:12448; reactive part (S)-2-amino-6-oxohexanoate residue (CHEBI:131803)
- NADH [NADH(2−)]: CHEBI:57945; formula C21H27N7O14P2, charge -2; SMILES NC(=O)C1=CN([C@@H]2O[C@H](COP(=O)([O-])OP(=O)([O-])OC[C@H]3O[C@@H](n4cnc5c(N)ncnc54)[C@H](O)[C@@H]3O)[C@@H](O)[C@H]2O)C=CC1
- 3 x H(+) [hydron]: CHEBI:15378; formula H, charge 1; SMILES [H+]
Reaction SMILES (left to right): *N[C@@H](CCCC[NH2+][C@H](CCCCCC(=O)[O-])[C@H](C)[NH3+])C(*)=O.O=C=O.NC(=O)C1=CC=C[N+]([C@@H]2O[C@H](COP(=O)([O-])OP(=O)([O-])OC[C@H]3O[C@@H](N4C=NC5=C4N=CN=C5N)[C@H](O)[C@@H]3O)[C@@H](O)[C@H]2O)=C1.[H]O[H]>>C[C@H]([NH3+])[C@@H](CCCCCC(=O)[O-])NC(=O)[O-].*N[C@@H](CCCC([H])=O)C(*)=O.NC(=O)C1=CN([C@@H]2O[C@H](COP(=O)([O-])OP(=O)([O-])OC[C@H]3O[C@@H](N4C=NC5=C4N=CN=C5N)[C@H](O)[C@@H]3O)[C@@H](O)[C@H]2O)C=CC1.[H+].[H+].[H+]
Status: approved, chemically balanced.

Enzymes curated in Swiss-Prot (2 proteins, 2 organisms):
- Synechocystis sp. (strain ATCC 27184 / PCC 6803 / Kazusa): bioU, (S)-8-amino-7-oxononanoate synthase BioU (Q55650; physiological direction left-to-right; experimental; PMID:32042199)
- Haloferax mediterranei (strain ATCC 33500 / DSM 1411 / JCM 8866 / NBRC 14739 / NCIMB 2177 / R-4) (Halobacterium mediterranei): bioU, (S)-8-amino-7-oxononanoate synthase BioU (I3R9K3; physiological direction left-to-right; curator inference; PMID:32042199)

Literature: PMID:32042199

These participants make up RHEA:63676: N(6)-[(2S,3R)-2-amino-8-carboxyoctan-3-yl]-L-lysyl-[protein] + CO2 + NAD(+) + H2O = (7R,8S)-8-amino-7-(carboxyamino)nonanoate + (S)-2-amino-6-oxohexanoyl-[protein] + NADH + 3 H(+)
Cross-references: MetaCyc RXN-21309
Comment: RHEA:63676 part of RHEA:63660
